microRNA: chi-miR-99b-3p
Species: Capra hircus
Database: miRTarBase
Content: experimentally tested microRNA to target interactions; genes are those of the organism named

Repressed targets with strong evidence (2):
- CASP3 (caspase 3): Luciferase reporter assay, Western blotting, qRT-PCR (site AACCCACUGGUUCCCAUGAGCUU); PMID 36139227
- NCOR1 (nuclear receptor corepressor 1): Luciferase reporter assay, Western blotting, qRT-PCR (site CGCCCACUGACUACCACUUCU); PMID 36139227
